Operon: emrRAB
Species: Escherichia coli K-12 MG1655
Database: RegulonDB 14.5
Location: 2810770-2814154, forward strand
Promoter sequences: the transcription start is the capital letter

Genes in order:
1. mprA (b2684): DNA-binding transcriptional regulator MprA
2. emrA (b2685): multidrug efflux pump membrane fusion protein EmrA
3. emrB (b2686): multidrug efflux pump membrane subunit EmrB

Transcription units:
- mprA, emrA, emrB, from promoter mprAp (sigma70), start -23 from mprA, sequence gaatcatttttctaaaacaatacatttactttatttgtcactgtcgttactatatcggctGaaattaatgaggtcataccc; repressed by MprA. Strong evidence, PMID 7730261, 12618449, 17426813.
